Reaction: Cardiolipin (dihexadecanoyl, dimethylstearoyl) + glycerol = 2 Phosphatidylglycerol (hexadecanoyl, methylstearoyl)
Not balanced or not checked.
Compounds:
- Cardiolipin (dihexadecanoyl, dimethylstearoyl) (MNXM10889; biggM:clpn160190)
- glycerol (MNXM89612; chebi:17754), C3H8O3, charge 0, SMILES OCC(O)CO
- Phosphatidylglycerol (hexadecanoyl, methylstearoyl) (MNXM7649; biggM:pg160190)

The same reaction in each source database:
- BiGG: Glycerol + Cardiolipin (dihexadecanoyl, dimethylstearoyl) = 2 Phosphatidylglycerol (hexadecanoyl, methylstearoyl)
- ModelSEED: 2 Phosphatidylglycerol (hexadecanoyl, methylstearoyl) = Glycerol + cardiolipin (dihexadecanoyl, dimethylstearoyl)

Names: cardiolipin synthase (C16:0, C19:0) tuberculosis; CLPNS160190

Source identifiers: BiGG CLPNS160190, ModelSEED rxn10678
MetaNetX MNXR96785
